MNXR170977: carbamate kinase

Reaction: hydrogencarbonate (MNXM1094693) + NH4(+) (MNXM729302) = H(+) (MNXM1) + carbamate (MNXM742) + H2O (WATER)
Mass and charge balanced.
Compounds:
- hydrogencarbonate (MNXM1094693; chebi:17544), CHO3, charge -1, SMILES [H]OC(=O)[O-]
- NH4(+) (MNXM729302; chebi:28938), H4N, charge 1, SMILES [H][N+]([H])([H])[H]
- H(+) (MNXM1; mnx:PROTON), H, charge 1, SMILES [H+]
- carbamate (MNXM742; chebi:13941), CH2NO2, charge -1, SMILES [H]N([H])C(=O)[O-]
- H2O (WATER; mnx:WATER), H2O, charge 0, SMILES [H]O[H]
EC numbers: 2.7.2.2 (carbamate kinase)

The same reaction in each source database:
- KEGG R12185: Ammonia + HCO3- <=> Carbamate + H2O
- MetaCyc RXN-19659: carbamate + H2O + H+ <=> ammonium + hydrogen carbonate
- Rhea 57716: hydrogencarbonate + NH4(+) = carbamate + H2O + H(+)
- ModelSEED rxn45677: H2O + H+ + Carbamate = NH3 + H2CO3
